Possible Homo sapiens genes, matched automatically to the figure's text: FH, CS, AMT, ACY1, AN

Caption: a) The predicted biosynthetic pathway for Ilamycin G. b) Paired mass spectrometry data for this molecule was obtained from Streptomyces atratus NBRC 3897. c) Annotated mass fragments providing evidence that this molecule, or an isomer, is present in the biological sample
Paper: Interpretable adenylation domain specificity prediction using protein language models. Abhinav K. Adduri, et al. bioRxiv. 2025 Jan 18;NA(NA). PMC11761653, F11
Pathway figure: Seq2Hybrid recovers Ilamycin G BGC
